Category: Scavenger receptors
Organism: Homo sapiens
Source: HGNC, mainclass

Members (27):
1. AGER, CD14, CD163, CD163L1, CD207, CD209, CD36, CD68, CLEC7A, COLEC12, CXCL16, LY75, MARCO, MEGF10, MRC1, MSR1, OLR1, SCARA3, SCARA5, SCARB1, SCARB2, SCARF1, SCARF2, SSC4D, SSC5D, STAB1, STAB2